MNXR206584: reaction in the MetaNetX namespace

Reaction: 17-hydroperoxy-H4-neuroprostane (MNXM1560450) = 17-hydroxy-E4-neuroprostane (MNXM1560457) + H2O (WATER)
Not balanced or not checked.

The same reaction in each source database:
- VMH RE2876C: 2 h + 17-hydroperoxy-H4-neuroprostane => Water + 17-hydroxy-E4-neuroprostane
